A biochemical reaction

Equation
cis-3,4-Leucopelargonidin + NADP+ <=> Dihydrokaempferol + NADPH + H+

Compounds
* NADPH (C00005, C21H30N7O17P3)
* NADP+ (C00006, C21H29N7O17P3)
* H+ (C00080, H)
* Dihydrokaempferol (C00974, C15H12O6)
* cis-3,4-Leucopelargonidin (C03648, C15H14O6)

Substrate-product pairs
* NADPH / NADP+ (RC00001)
* Dihydrokaempferol / cis-3,4-Leucopelargonidin (RC00235)

Pathways
* Flavonoid biosynthesis (map00941)
* Metabolic pathways (map01100)
* Biosynthesis of secondary metabolites (map01110)

Modules
* Flavonoid biosynthesis, naringenin => pelargonidin (M00138)

The reaction described above: cis-3,4-leucopelargonidin:NADP+ 4-oxidoreductase
KEGG reaction R03123

Enzymes
* dihydroflavonol 4-reductase (EC 1.1.1.219)

Orthologs
* bifunctional dihydroflavonol 4-reductase/flavanone 4-reductase (DFR, K13082): Arabidopsis DFR

Comment
* dihydrokaempferol 4-reductase

Cross-references
* RHEA: 23019
